Angiotensinogen (gene AGT, UniProt P01019, HMDBP02609, locus 1q42-q43); also called Ang I, Ang II, Ang III, Angiotensin I, Angiotensin II, Angiotensin III, Angiotensin-1, Angiotensin-2, Angiotensin-3, Des-Asp[1]-angiotensin II, Serpin A8

Organism: Homo sapiens
Type: enzyme
Location: Secreted
General function: Involved in serine-type endopeptidase inhibitor activity
Specific function: Angiotensin 1-7 is a ligand for the G-protein coupled receptor MAS1. Has vasodilator and antidiuretic effects. Has an antithrombotic effect that involves MAS1-mediated release of nitric oxide from platelets
Domains: Serpin (PF00079)

Pathways:
Angiotensin Metabolism (SMP00587); Benazepril Action Pathway (SMP00145); Candesartan Action Pathway (SMP00158); Captopril Action Pathway (SMP00146); Cilazapril Action Pathway (SMP00147); Enalapril Action Pathway (SMP00148); Eprosartan Action Pathway (SMP00159); Forasartan Action Pathway (SMP00160); Fosinopril Action Pathway (SMP00149); Irbesartan Action Pathway (SMP00161); Lisinopril Action Pathway (SMP00150); Losartan Action Pathway (SMP00162); Moexipril Action Pathway (SMP00151); Olmesartan Action Pathway (SMP00163); Perindopril Action Pathway (SMP00152); Quinapril Action Pathway (SMP00153); Ramipril Action Pathway (SMP00154); Rescinnamine Action Pathway (SMP00155); Spirapril Action Pathway (SMP00156); Telmisartan Action Pathway (SMP00164); Temocapril Action Pathway (SMP00733); Trandolapril Action Pathway (SMP00157); Valsartan Action Pathway (SMP00165)

Associated metabolites:
Simvastatin; Atorvastatin; Lisinopril

Gene Ontology:
Function: peptidase inhibitor activity; endopeptidase inhibitor activity; serine-type endopeptidase inhibitor activity; enzyme regulator activity; enzyme inhibitor activity

References:
PMID 19159218, PMID 15489334, PMID 16335952, PMID 16116425, PMID 15283675, PMID 6089875, PMID 2924688, PMID 1692023, PMID 2885106, PMID 3579322, PMID 7259779, PMID 7539791, PMID 4300938, PMID 3934016, PMID 1132082, PMID 10619573, PMID 11815627, PMID 17138938, PMID 18793332, PMID 9492317, PMID 12752436, PMID 1394429, PMID 8513325, PMID 7607642, PMID 7744780, PMID 8621667